Oxytocin (OXT) binding to its receptor OXTR regulates social behavior via G-alpha-q (phospholipase c-activating, IP3, DAG) signaling (Human).
Organism: Homo sapiens
Type: Gene Ontology causal activity model

Activities in causal order:
1. neurohypophyseal hormone activity, enabled by OXT [direct assay: PMID 15931222]
   input: OXTR [PMID 35241813]
   occurs in: extracellular region [GO_REF:0000024]
   part of: social behavior [PMID 15931222]
   directly positively regulates (+) step 2 (OXTR oxytocin receptor activity) [direct assay: PMID 15931222]
2. oxytocin receptor activity, enabled by OXTR [direct assay: PMID 35241813]
   input: GNAQ [PMID 35241813]
   occurs in: plasma membrane [PMID 22069312]
   part of: phospholipase C-activating G protein-coupled receptor signaling pathway (part of social behavior) [PMID 35241813]
   directly positively regulates (+) step 3 (GNAQ G protein activity) [direct assay: PMID 35241813]
3. G protein activity, enabled by GNAQ [direct assay: PMID 37991948]
   occurs in: cytoplasmic side of plasma membrane [PMID 19001095]
   part of: phospholipase C-activating G protein-coupled receptor signaling pathway [PMID 37991948]
   directly positively regulates (+) step 4 (PLCB3 phosphatidylinositol-4,5-bisphosphate phospholipase C activity) [direct assay: PMID 37991948]
4. phosphatidylinositol-4,5-bisphosphate phospholipase C activity, enabled by PLCB3 [direct assay: PMID 9188725]
   occurs in: cytoplasm [PMID 29122926]
   output: 1D-myo-inositol 1,4,5-trisphosphate(6-) [PMID 9188725]; 1,2-diacyl-sn-glycerol [PMID 9188725]
   part of: phospholipase C-activating G protein-coupled receptor signaling pathway [PMID 20966218]

Gene products: GNAQ, OXT, OXTR, PLCB3